Pathway figure: Mammalian target of rapamycin pathway is deregulated by mutations in cancer
Paper: Antineoplastic effects of mammalian target of rapamycine inhibitors. Maurizio Salvadori. World J Transplant. 2012 Oct 24;2(5):74-83. PMC3782237, F4
Candidate Homo sapiens genes, from OCR of the figure and alias matching: EGF, MTOR, PTEN, TSC1, TSC2

Caption: Mammalian target of rapamycin pathway is deregulated by mutations in cancer. PI3K: Phosphoinositide 3-kinase; mTOR: Mammalian target of rapamycin; IGF: Insulin like growth factor; EGF: Epidermal growth factor; VEGF: Vascular endothelial growth factor; ER: Estrogen receptor; TSC: Tuberous sclerosis complex.
